Role of NaPiII family of sodium–phosphate cotransporters in the intestines and in the kidney
Targeting Gastrointestinal Transport Proteins to Control Hyperphosphatemia in Chronic Kidney Disease. Denis Fouque, et al. Drugs. 2018;78(12):1171-1186. PMC6132443, F2

Role of NaPiII family of sodium–phosphate cotransporters in the intestines and in the kidney []. a Intestinal phosphate uptake occurs by active transport via sodium–phosphate cotransporters (NaPi-IIb) and is positively regulated (dotted green arrow) by active vitamin D. Phosphate is subsequently transported into the circulation by an as yet unknown mechanism (represented in the figure as ‘???’). Electrogenic balance is accounted for by the sodium–potassium exchanger in the basolateral membrane. Additionally, passive phosphate transport takes place through a paracellular pathway, which is diffusion-driven and is mostly regulated by dietary phosphate intake. b In the kidney, an active transport process takes place that is highly similar to that seen in the intestine. Upon free glomerular filtration, phosphate is reabsorbed by NaPi-IIa and NaPi-IIc transporters, with PiT-2 transporters also contributing to this process. Phosphate is subsequently transported back into the circulation. NaPi-IIa and NaPi-IIc are negatively regulated by PTH and FGF-23, either directly or by enhancing the effect of PTH (dotted red arrow). Reproduced with permission from Baia et al. []. 1,25 vitamin D 1,25 dihydroxyvitamin D3, FGF-23 fibroblast growth factor 23, FGFR1 fibroblast growth factor receptor 1, PTH parathyroid hormone, PTHR parathyroid hormone receptor

Automatic matches of the figure's words to Homo sapiens gene names (unchecked): FGFR1, FGF23, PTH
Automatic matches of the figure's words to Mus musculus gene names (unchecked): Fgfr1, Fgf23, Pth
